Organism: Homo sapiens

Steps in order:

Step 1: TMLHE dimer dioxygenates TMLYS and 2OG to form HTMLYS and SUCCA
Trimethyllysine dioxygenase (TMLHE) dimer in the mitochondrial matrix catalyzes the reaction of oxygen, 2-oxoglutarate (2OG), and N6,N6,N6-trimethyl-L-lysine (TMLYS) to form CO2, 3-hydroxy-N6,N6,N6-trimethyl-L-lysine (HTMLYS), and succinate (SUCCA) (Monfregola et al. 2005; Vaz et al. 2001).
Equation: TMLYS + O2 + 2OG -> HTMLYS + CO2 + SUCCA
Takes place in: mitochondrial matrix
Catalyst: TMLHE:AscH-:Fe2+ dimer, trimethyllysine dioxygenase activity (active unit: TMLHE) (EC 1.14.11.8)
Where:
  TMLYS = N(6),N(6),N(6)-trimethyl-L-lysine zwitterion
  2OG = 2-oxoglutarate(2-)
  HTMLYS = (3S)-3-hydroxy-N(6),N(6),N(6)-trimethyl-L-lysine(1+)
  SUCCA = succinate(2-)
  TMLHE:AscH-:Fe2+ dimer = complex of 2 TMLHE:AscH-:Fe2+
  TMLHE:AscH-:Fe2+ = complex of TMLHE, AscH-, Fe2+
  AscH- = L-ascorbate
Evidence (PubMed): 15754339, 11431483
Leads to: step 2

Step 2: HTMLYS translocates from the mitochondrial matrix to the cytosol
HTMLYS (3-Hydroxy-N6,N6,N6-trimethyl-L-lysine) moves from the mitochondrial matrix to the cytosol (Longo et al. 2016). The molecular mechanism for this translocation is unknown.
Equation: HTMLYS [mitochondrial matrix] -> HTMLYS [cytosol]
Evidence (PubMed): 26828774
Leads to: step 3

Step 3: SHMT1 tetramer cleaves HTMLYS to yield TEABL and Gly
Cytosolic serine hydroxymethyltransferase tetramer (SHMT1) catalyzes the reaction of (3S)-3-hydroxy-N(6),N(6),N(6)-trimethyl-L-lysine(1+) (NTMLYS) to form glycine (Gly) and 4-trimethylammoniobutanal (TEABL). Ogata & Fujioka (1981) and Masuda et al. (1987) purified a tetrameric cytosolic rat enzyme that in the presence of tetrahydrofolate catalyzes the conversion of serine to glycine but that in its absence catalyzes the cleavage of L-allothreonine to glycine and an aldehyde. Vaz & Wanders (2002) inferred that this enzyme and its human ortholog mediate the cleavage of HTMLYS to yield TEABL and Gly in vivo. This inference has been confirmed by computational docking studies and assays of the activity of purified recombinant human enzyme in vitro (Percudani et al. 2023).
Equation: HTMLYS -> L-glycine + TEABL
Takes place in: cytosol
Catalyst: 4xSHMT1, aldehyde-lyase activity (active unit: PXLP-SHMT1) (EC 4.1.2)
Where:
  L-glycine = glycine zwitterion
  TEABL = 4-trimethylammoniobutanal
  4xSHMT1 = complex of 4 PXLP-SHMT1
  PXLP-SHMT1: with N6-pyridoxal phosphate-L-lysine at 257
Evidence (PubMed): 3110140, 6795186, 11802770
Leads to: step 4

Step 4: ALDH9A1 tetramer dehydrogenates TEABL to form TEABT
Cytosolic 4-trimethylaminobutyraldehyde dehydrogenase (ALDH9A1) tetramer catalyzes the reaction of NAD+ and 4-trimethylammoniobutanal (TEABL) to form 4-trimethylammoniobutanoate (TEABT) and NADH + H+ (Koncitkova et al. 2019; Kurys et al. 1989; Vaz et al. 2000).
Equation: H2O + TEABL + NAD -> TEABT + NADH + 2 H+
Takes place in: cytosol
Catalyst: ALDH9A1 tetramer, 4-trimethylammoniobutyraldehyde dehydrogenase (NAD+) activity (active unit: ALDH9A1) (EC 1.2.1.47)
Where:
  TEABT = 4-(trimethylammonio)butanoate
  ALDH9A1 tetramer = complex of 4 ALDH9A1
Evidence (PubMed): 2925663, 10702312, 30914451
Leads to: step 5

Step 5: BBOX1:AscH-:Fe2+ dimer dioxygenates TEABT and 2OG to form CAR and SUCCA
Cytosolic gamma-butyrobetaine hydroxylase dimer (BBOX1), a dioxygenase, catalyzes the reaction of oxygen, 4-trimethylammoniobutanoate (TEABT), and 2-oxoglutarate (2OG)to form CO2, succinate (SUCCA), and carnitine (CAR) (Lindstedt and Nordin 1984; Tars et al. 2010; Vaz et al. 1998).
Equation: TEABT + O2 + 2OG -> CAR + SUCCA + CO2
Takes place in: cytosol
Catalyst: BBOX1:AscH-:Fe2+ dimer, gamma-butyrobetaine dioxygenase activity (active unit: BBOX1) (EC 1.14.11.1)
Where:
  CAR = (R)-carnitine
  BBOX1:AscH-:Fe2+ dimer = complex of 2 BBOX1:AscH-:Fe2+
  BBOX1:AscH-:Fe2+ = complex of BBOX1, AscH-, Fe2+
Evidence (PubMed): 9753662, 6497835, 20599753
Leads to: step 6

Step 6: carnitine [cytosol] -> carnitine [extracellular]
Studies of carnitine (CAR) export from intact rat liver indicate that this process is mediated by a specific, saturable transporter molecule (Sandor et al. 1985). The transporter that mediates this process in human tissues has not been identified, but its properties are distinct from those of SLC22A5 / OCTN2, the major transport protein responsible for carnitine uptake (Tamai et al. 1998; Wu et al. 1999). Indeed, as noted by Vaz & Wanders (2002), export of carnitine and its metabolites is probably mediated by another transport system, or possibly by passive diffusion.
Equation: CAR [cytosol] -> CAR [extracellular region]
Catalyst: carnitine exporter [plasma membrane], carnitine transmembrane transporter activity
Evidence (PubMed): 9685390, 11802770, 10454528, 4005277
Leads on, in another pathway, to: (R)-carnitine(out) + Na(+)(out) = (R)-carnitine(in) + Na(+)(in)

Participating genes (4): ALDH9A1, BBOX1, SHMT1, TMLHE

These steps make up the pathway: Carnitine synthesis
Reactome R-HSA-71262; GO: carnitine biosynthetic process (GO:0045329)

Parent pathway: Amino acid and derivative metabolism

Carnitine is required for the shuttling of fatty acids into the mitochondrial matrix and its deficiency is associated with metabolic diseases. It is abundant in a typical Western diet but can also be synthesized in four steps from trimethyllysine (generated in turn by the S-adenosyl-methionine-mediated methylation of lysine residues in proteins, followed by protein hydrolysis). The enzymes that catalyze the first three steps of carnitine synthesis, converting trimethyllysine to gamma-butyrobetaine, are widely distributed in human tissues. The enzyme that catalyzes the last reaction, converting gamma-butyrobetaine to carnitine, is found only in liver and kidney cells, and at very low levels in brain tissues. Other tissues that require carnitine, such as muscle, are dependent on transport systems that mediate its export from the liver and uptake by other tissues (Bremer 1983; Kerner & Hoppel 1998; Rebouche & Engel 1980; Vaz & Wanders 2002).
Evidence (PubMed): 9706223, 6770910, 11802770, 6361812